MSP-RON signaling in the modulation of liver immunity
MSP-RON signaling in liver pathobiology and as an emerging therapeutic target: a review of the current evidence. Kai Wu, et al. Cell Commun Signal. 2025;23(NA). PMC12392513, F4

MSP-RON signaling in the modulation of liver immunity. a Overall landscape of MSP-RON signaling in regulating interactions among liver immune cells. Most MSP, produced by the liver, circulates throughout the body via the bloodstream to regulate systemic RON signaling. MSP secreted by hepatocytes can also act on RON receptors expressed by hepatocytes themselves, forming an autocrine loop. Moreover, because tissue-resident macrophages express FL-RON, MSP can modulate Kupffer cell function, thereby influencing the activity of other immune cells and cytokine release. In T cells, RON is expressed as SF-RON, which is critical for T-cell function regulation. b MSP-RON signaling in Kupffer cells. MSP-mediated activation of full-length RON is the main form of RON signaling in macrophages. The MSP-RON pathway plays crucial regulatory roles in macrophage functions, including chemotaxis, phagocytosis, polarization, and cytokine release. PDL1 programmed death-ligand 1, MCP1 monocyte chemoattractant protein-1, MIP2 macrophage inflammatory protein-2, iC3b inactivated C3b, ICAM1 intercellular adhesion molecule 1, CR3 complement receptor 3, PKCζ protein kinase c zeta, iNOS inducible nitric oxide synthase, ARG1 arginase 1, CIITA class II major histocompatibility complex transactivator, MHCII major histocompatibility complex class II, LPS lipopolysaccharide, TLR4 toll-like receptor 4, MYD88 myeloid differentiation primary response 88, IRAK1 interleukin-1 receptor-associated kinase 1, TRAF6 tumor necrosis factor receptor associated factor 6. Figure created with BioRender.com

Possible Homo sapiens genes, matched automatically to the figure's text: CCL2, CCL3, CD86, CD80, CD28, ICAM1, TLR4, MYD88, IRAK1, TRAF6, GRB2, USF1, ARG1, FOS, CIITA, CCL21
